Cyfip1 (MGI:MGI:1338801)
Organism: Mus musculus
Type: Gene Ontology causal activity model

Annotated activities:
- Cyfip1 acts causally upstream of or within lamellipodium assembly [direct assay: PMID 14765121]
- Cyfip1 has profilin binding [author statement supported by traceable reference: PMID 14765121]
Other statements:
- Cyfip1 (located in cell leading edge (part of mesodermal cell; part of embryo mesoderm)) [direct assay: PMID 16831833]
- Cyfip1 (located in lamellipodium) [direct assay: PMID 14765121]